# L-arginine:L-arginine amidinotransferase
KEGG reaction R13430

## Equation
2 L-Arginine <=> Nalpha-Amidino-L-arginine + L-Ornithine

## Compounds
- L-Arginine (C00062, C6H14N4O2)
- L-Ornithine (C00077, C5H12N2O2)
- Nalpha-Amidino-L-arginine (C22990)

## Enzymes
- arginine amidinotransferase (EC 2.1.4.5)
